Adaptation on xylose improves glucose–xylose co-utilization and ethanol production in a carbon catabolite repression (CCR) compromised ethanologenic strain
Adaptation on xylose improves glucose–xylose co-utilization and ethanol production in a carbon catabolite repression (CCR) compromised ethanologenic strain. Chandra Dev, et al. Microb Cell Fact. 2022;21:154. PMC9356451, F9

Schematic representation of metabolic pathway readjustment in strain SCD00 and SCD78. The pathway map represents the metabolic reactions which are differentially regulated at enzymatic level. There are two comparison groups depicted on the pathway map—SCD00 vs. SSK42 and SCD78 vs. SCD00
